Curated chemical-gene interactions, Comparative Toxicogenomics Database
Organism: Xenopus laevis

Interactions in context:
- the compound inhibits the reaction [[6-fluorotestosterone co-treated with Norgestrel] binds to and results in increased activity of AR.L protein] (PMID 33049310)
- the compound binds to and results in increased activity of ESR1.L protein (PMID 33049310)
- the compound binds to and results in increased activity of ESR2.L protein (PMID 33049310)

Compound: N-(2-ethylhexyl)-5-norbornene-2,3-dicarboxamide (MeSH C004371)
